Pathway figure: Putative role of VHL-HIF-EPO pathway in RCC progression
Paper: Functional significance of erythropoietin in renal cell carcinoma. Christudas Morais, et al. BMC Cancer. 2013;13:14-14. PMC3554558, F1
Candidate Homo sapiens genes, from OCR of the figure and alias matching: VHL, EPO, EPOR
Candidate Mus musculus genes, from OCR of the figure and alias matching: Vhl, Pd, Epo, Epor

Caption: The putative role of VHL-HIF-EPO pathway in RCC progression. A functional VHL gene produces pVHL, which forms a pVHL-E3 ligase complex and mediates the poly ubiquitination (Ub) and proteasomal degradation (PD) of HIF. As a result, the translocation (TR) of HIF to the nucleus and the subsequent transactivation of HIF regulated molecules, including EPO is prevented. When the VHL gene is mutated, the production of pVHL and the formation of the pVHL-E3 ligase complex are either impaired or prevented. Subsequently, HIF is stabilized and up-regulated, and translocated to the nucleus, where it dimerizes with other HIF subunits and transactivates HIF responsive genes including EPO. EPO binds to its receptor EPOR and mediates some of the biological aspects of cancer progression such as increase in angiogenesis and inflammation and decrease in intrinsic and drug-induced apoptosis. Apart from VHL mutations, hypoxia is the single major factor that regulates the production of EPO. In normoxic conditions, the HIF is degraded, whereas in hypoxia, HIF is stabilized and lead leads to the activation of EPO.
